DCTN3 (dynactin 3 (p22))
Signalling relations curated in SPIKE. Organism: Homo sapiens.

Interacts with: ATXN1 (IP) [PMID 16713569]; PBX2 (IP) [PMID 14667819, 16713569]; SLC38A3 (Y2H) [PMID 14667819]